Regulon: S15 regulon
Species: Corynebacterium efficiens YS-314
Database: RegPrecise 3
Biological process: Ribosome biogenesis
Regulator family: RF00114
Regulog: S15 - Corynebacteriaceae
Regulator type: RNA regulatory element
Size: 1 genes in 1 operons
Method: comparative genomics reconstruction; positions are relative to the first gene's start codon

Regulated operons:
- rpsO. Element: GGTGCGTGGTGAAAA... at -52 (score 18.6). Genes: rpsO (CE1869): 30S ribosomal protein S15.
